Synthesis of aryl azide model probe 14
Design and synthesis of tag-free photoprobes for the identification of the molecular target for CCG-1423, a novel inhibitor of the Rho/MKL1/SRF signaling pathway. Jessica L Bell, et al. Beilstein J Org Chem. 2013;9:966-973. PMC3678708, SF2
